gamma-Carotene
KEGG compound C05435

Properties
* Formula: C40H56
* Exact mass: 536.4382
* Mol weight: 536.87

Reactions
* gamma-Carotene <=> beta-Carotene (R03824, EC 5.5.1.19)
* beta-Zeacarotene + Oxygen + Reduced acceptor <=> gamma-Carotene + 2 H2O + Acceptor (R04803)
* Lycopene <=> gamma-Carotene (R05341, EC 5.5.1.19)
* gamma-Carotene + H2O <=> 1'-Hydroxy-gamma-carotene (R07516, EC 4.2.1.131)
* gamma-Carotene <=> 1',2'-Dihydro-gamma-carotene (R07540)
* gamma-Carotene + 2 Acceptor <=> Chlorobactene + 2 Reduced acceptor (R07541, EC 1.3.99.39)
* gamma-Carotene <=> 1',2'-Dihydrochlorobactene (R07542)
* gamma-Carotene <=> Myxol (R07548)
* gamma-Carotene <=> Deoxymyxol (R07552)
* gamma-Carotene <=> (2'S)-Deoxymyxol 2'-alpha-L-fucoside (R07555)
* gamma-Carotene <=> (2'S)-Deoxymyxol 2'-(2,4-di-O-methyl-alpha-L-fucoside) (R07852)

Pathways
* Carotenoid biosynthesis (map00906)
* Biosynthesis of plant secondary metabolites (map01060)
* Metabolic pathways (map01100)
* Biosynthesis of secondary metabolites (map01110)

Modules
* Okenone biosynthesis, bacteria, lycopene => okenone (M01043)
* Zeaxanthin biosynthesis, lycopene => beta-carotene => zeaxanthin (M01045)

Classification
* Lipids > PR  Prenol lipids > PR01 Isoprenoids > PR0107 C40 isoprenoids (tetraterpenes)
* Phytochemical compounds > Terpenoids > Carotenoids and apocarotenoids > Carotenoids

Cross-references
* CAS: 472-93-5
* PubChem: 7799
* ChEBI: 27740
* LIPIDMAPS: LMPR01070260
* KNApSAcK: C00000926
* PDB-CCD: U4Z[PDBj]
* J-GLOBAL: J5.953F
